MNXR165676: phosphatidylcholine synthase

Reaction: CMP + a 1,2-diacyl-sn-glycero-3-phosphocholine + H(+) = a CDP-1,2-diacyl-sn-glycerol + choline
Mass and charge balanced.
Compounds:
- CMP (MNXM1103302; chebi:60377), C9H12N3O8P, charge -2, SMILES NC1=NC(=O)N([C@@H]2O[C@H](COP(=O)([O-])[O-])[C@@H](O)[C@H]2O)C=C1
- a 1,2-diacyl-sn-glycero-3-phosphocholine (MNXM1364390; chebi:57643), C10H18NO8P*2, charge 0, SMILES [*]C(=O)OC[C@H](COP(=O)([O-])OCC[N+](C)(C)C)OC([*])=O
- H(+) (MNXM1; mnx:PROTON), H, charge 1, SMILES [H+]
- a CDP-1,2-diacyl-sn-glycerol (MNXM1363934; chebi:58332), C14H17N3O15P2*2, charge -2, SMILES [*]C(=O)OC[C@H](COP(=O)([O-])OP(=O)([O-])OC[C@H]1O[C@@H](N2C=CC(N)=NC2=O)[C@H](O)[C@@H]1O)OC([*])=O
- choline (MNXM90; chebi:15354), C5H14NO, charge 1, SMILES C[N+](C)(C)CCO
EC numbers: 2.7.8.24 (phosphatidylcholine synthase)

The same reaction in each source database:
- Rhea 14597: a CDP-1,2-diacyl-sn-glycerol + choline = a 1,2-diacyl-sn-glycero-3-phosphocholine + CMP + H(+)
